Isopentenyl diphosphate biosynthesis via DXP pathway in Escherichia coli O1:K1 / APEC

Class: Isoprenoid biosynthesis

Sub-pathway: isopentenyl diphosphate from 1-deoxy-D-xylulose 5-phosphate
Step 2 of 6: 2-C-methyl-D-erythritol 4-phosphate cytidylyltransferase, gene ispD (Ecok1_26870), UniProt A1AEU1, EC 2.7.7.60
  2-C-methyl-D-erythritol 4-phosphate + CTP + H(+) = 4-CDP-2-C-methyl-D-erythritol + diphosphate [RHEA:13429]
  Function: Catalyzes the formation of 4-diphosphocytidyl-2-C-methyl-D-erythritol from CTP and 2-C-methyl-D-erythritol 4-phosphate (MEP).
  Evidence for the pathway: by sequence model
Step 3 of 6: 4-diphosphocytidyl-2-C-methyl-D-erythritol kinase, gene ispE (Ecok1_11310), UniProt A1AAD5, EC 2.7.1.148
  4-CDP-2-C-methyl-D-erythritol + ATP = 4-CDP-2-C-methyl-D-erythritol 2-phosphate + ADP + H(+) [RHEA:18437]
  Evidence for the pathway: by sequence model
Step 4 of 6: 2-C-methyl-D-erythritol 2,4-cyclodiphosphate synthase, gene ispF (Ecok1_26860), UniProt A1AEU0, EC 4.6.1.12
  4-CDP-2-C-methyl-D-erythritol 2-phosphate = 2-C-methyl-D-erythritol 2,4-cyclic diphosphate + CMP [RHEA:23864]
  Cofactors: a divalent metal cation
  Evidence for the pathway: by sequence model
Step 5 of 6: 4-hydroxy-3-methylbut-2-en-1-yl diphosphate synthase (flavodoxin), gene ispG (Ecok1_24490), UniProt A1AE53, EC 1.17.7.3
  (2E)-4-hydroxy-3-methylbut-2-enyl diphosphate + oxidized [flavodoxin] + H2O + 2 H(+) = 2-C-methyl-D-erythritol 2,4-cyclic diphosphate + reduced [flavodoxin] [RHEA:43604]
  Cofactors: [4Fe-4S] cluster
  Function: Converts 2C-methyl-D-erythritol 2,4-cyclodiphosphate (ME-2,4cPP) into 1-hydroxy-2-methyl-2-(E)-butenyl 4-diphosphate.
  Evidence for the pathway: by sequence model
Step 6 of 6: 4-hydroxy-3-methylbut-2-enyl diphosphate reductase, gene ispH (Ecok1_00230), UniProt A1A777, EC 1.17.7.4
  isopentenyl diphosphate + 2 oxidized [2Fe-2S]-[ferredoxin] + H2O = (2E)-4-hydroxy-3-methylbut-2-enyl diphosphate + 2 reduced [2Fe-2S]-[ferredoxin] + 2 H(+) [RHEA:24488]
  dimethylallyl diphosphate + 2 oxidized [2Fe-2S]-[ferredoxin] + H2O = (2E)-4-hydroxy-3-methylbut-2-enyl diphosphate + 2 reduced [2Fe-2S]-[ferredoxin] + 2 H(+) [RHEA:24825]
  Cofactors: [4Fe-4S] cluster
  Function: Catalyzes the conversion of 1-hydroxy-2-methyl-2-(E)-butenyl 4-diphosphate (HMBPP) into a mixture of isopentenyl diphosphate (IPP) and dimethylallyl diphosphate (DMAPP). Acts in the terminal step of the DOXP/MEP pathway for isoprenoid precursor biosynthesis.
  Evidence for the pathway: by sequence model
